Ty transcription activator TEC1 (TEC1, YBR083W, UniProt P18412)

Organism: Saccharomyces cerevisiae S288C
General function: pseudohyphal growth
Specific function: TEC1 is involved in the activation of TY1 and TY1-mediated gene expression. It is not involved in mating or sporulation processes.

Pathways
Stress-activated signalling pathways: starvation test 1 (PW003483)

Gene Ontology
Function: chronological cell aging; positive regulation of pseudohyphal growth; positive regulation of transcription from RNA polymerase II promoter in response to stress; positive regulation of transposition, RNA-mediated; nucleus; invasive growth in response to glucose limitation; pseudohyphal growth; RNA polymerase II core promoter proximal region sequence-specific DNA binding; transcriptional activator activity, RNA polymerase II core promoter proximal region sequence-specific binding; Tec1p-Ste12p-Dig1p complex; transcription factor activity, RNA polymerase II transcription factor recruiting